EVO downregulates HGF-induced c-Met/Src/STAT3 phosphorylation and causes apoptosis through blocking the c-Met signaling pathway
Evodiamine Mitigates Cellular Growth and Promotes Apoptosis by Targeting the c-Met Pathway in Prostate Cancer Cells. Sun Tae Hwang, et al. Molecules. 2020 Mar;25(6):1320. PMC7144730, F5

Automatic matches of the figure's words to Homo sapiens gene names (unchecked): HGF, SRC, STAT3
Automatic matches of the figure's words to Mus musculus gene names (unchecked): Hgf, Src, Stat3
